Pathway figure: p53 controls the cellular response to different stress stimuli and determines cell fate
Paper: Exploiting the p53 Pathway for Therapy. Chit Fang Cheok, et al. Cold Spring Harb Perspect Med. 2017 Mar;7(3):a026310. PMC5334250, Figure 1
Text mining of the figure suggests these Homo sapiens genes: TIGAR, BBC3, ALDH4A1, DRAM1, TP53, PMAIP1

Caption: p53 controls the cellular response to different stress stimuli and determines cell fate. In normal cells or cancer cells harboring wild-type p53, certain cellular stresses (A and B)—for example, a high level of DNA damage or ribosomal stress, may induce p53-dependent apoptosis to eliminate severely damaged cells. In contrast, other types of stress stimuli (C and D)—for example, low levels of oxidative stress, DNA damage, or nutrient deprivation—may activate p53-dependent cell-survival mechanisms, which maintain homeostasis and repair for long-term cellular stability. p53-dependent transcription targets have been implicated in either proapoptotic or pro-survival mechanisms. Conversely, loss of p53 wild-type functions may lead to opposite outcomes, in which A and B can result in cellular resistance and survival, whereas C and D may lead to apoptosis, which is a favorable outcome for chemotherapy. Therefore, understanding the different outcomes of different stress stimuli on p53 pathway activation is useful in determining therapy for wild-type p53, as well as for p53-deficient tumor cells.
